RBMS3: pathway-derived functional interactions
Reactome functional interaction network. Organism: Homo sapiens.

RBMS3 is acted on by [expression control] EP300.